EC 3.2.1.93: alpha,alpha-phosphotrehalase (BRENDA)
Reaction: alpha,alpha-trehalose 6-phosphate + H2O = D-glucose + D-glucose 6-phosphate
Class: Hydrolases > Glycosylases > Glycosidases, i.e. enzymes that hydrolyse O- and S-glycosyl compounds
Synonyms: phosphotrehalase, Alpha,alpha-phosphotrehalase, TreA, BlTreA, trehalose-6-phosphate hydrolase
BRENDA pathways: metabolism of disaccharids
KEGG pathways: Starch and sucrose metabolism
MetaCyc pathways: trehalose degradation I (low osmolarity)

Salminen, S.O.; Streeter, J.G. Enzymes of alpha,alpha-trehalose metabolism in soybean nodules (1986), Plant Physiol., 81, 538-541.
Organisms: Bradyrhizobium japonicum
Protein: in symbiosis Glycine max
Natural substrates and products: alpha,alpha-trehalose 6-phosphate + H2O -> D-glucose + D-glucose 6-phosphate
Localisation: cytoplasm; soluble
Source tissue: nodule (bacteroids)

Bhumiratana, A.; Anderson, R.L.; Costilow, R.N. Trehalose metabolism by Bacillus popillae (1974), J. Bacteriol., 119, 484-493.
Organisms: Paenibacillus popilliae, Paenibacillus popilliae NRRC B-2309MC
Natural substrates and products: alpha,alpha-trehalose 6-phosphate + H2O -> D-glucose + D-glucose 6-phosphate [Paenibacillus popilliae, Paenibacillus popilliae NRRC B-2309MC]
KM: 1.8 mM for alpha,alpha-trehalose 6-phosphate [Paenibacillus popilliae]
Specific activity: 2.83 µmol/min/mg [Paenibacillus popilliae]
pH optimum: 6.5-7 [Paenibacillus popilliae]
Temperature optimum: 30 °C (assay at) [Paenibacillus popilliae]

Helfert, C.; Gotsche, S.; Dahl, M.K. Cleavage of trehalose-phosphate in Bacillus subtilis is catalysed by a phospho-alpha(1,1)-glucosidase encoded by the treA gene (1995), Mol. Microbiol., 16, 111-120.
Organisms: Bacillus subtilis
Natural substrates and products: alpha,alpha-trehalose 6-phosphate + H2O -> D-glucose + D-glucose 6-phosphate
Inhibitors (-): fructose; glucose; glycerol (moderate); mannitol; sucrose (moderate)
Localisation: cytoplasm

Gotsche, S.; Dahl, M.K. Purification and characterization of the phospho-alpha(1,1)glucosidase (TreA) of Bacillus subtilis 168 (1995), J. Bacteriol., 177, 2721-2726.
Organisms: Bacillus subtilis, Bacillus subtilis 168
Protein: 168 [Bacillus subtilis, Bacillus subtilis 168]
Inhibitors (-): glucose [Bacillus subtilis]
pH optimum: 4.5 [Bacillus subtilis]
Temperature optimum: 37 °C [Bacillus subtilis]
Purification: overexpressed in Escherichia coli [Bacillus subtilis]

van Vaeck, C.; Wera, S.; van Dijck, P.; Thevelein, J.M. Analysis and modification of trehalose 6-phosphate levels in the yeast Saccharomyces cerevisiae with the use of Bacillus subtilis phosphotrehalase (2001), Biochem. J., 353, 157-162.
Organisms: Bacillus subtilis
Natural substrates and products: regulatory function on sugar influx
Substrates and products: 4-nitrophenyl alpha-glucopyranoside + H2O -> 4-nitrophenol + alpha-D-glucose; alpha,alpha-trehalose 6-phosphate + H2O -> alpha-D-glucose + alpha-D-glucose 6-phosphate
Metals and ions: NaCl (6fold stimulation at 1 mM with 4-nitrophenyl alpha-glucopyranoside as substrate, no stimulation with alpha-trehalose 6-phosphate)
pH optimum: 7 (assay at)
Temperature optimum: 30 °C (assay at)
Cloning: expressed in Saccharomyces cerevisiae

Duong, T.; Barrangou, R.; Russell, W.M.; Klaenhammer, T.R. Characterization of the tre locus and analysis of trehalose cryoprotection in Lactobacillus acidophilus NCFM (2006), Appl. Environ. Microbiol., 72, 1218-1225.
Organisms: Lactobacillus acidophilus, Lactobacillus acidophilus NCFM
Variants: enzyme gene disruption mutant, unable to grow on trehalose, while trehalose uptake remains unaffected. Cryoprotective effect of trehalose is reduced [Lactobacillus acidophilus]

Lin, M.G.; Chi, M.C.; Naveen, V.; Li, Y.C.; Lin, L.L.; Hsiao, C.D. Bacillus licheniformis trehalose-6-phosphate hydrolase structures suggest keys to substrate specificity (2016), Acta Crystallogr. Sect. D, 72, 59-70 .
Organisms: Bacillus licheniformis, Bacillus licheniformis DSM13
Protein: treA (Q65MI2) [Bacillus licheniformis, Bacillus licheniformis DSM13]
Substrates and products: 4-nitrophenyl alpha-D-glucopyranoside + H2O -> 4-nitrophenol + alpha-D-glucose [Bacillus licheniformis, Bacillus licheniformis DSM13]; alpha,alpha-trehalose 6-phosphate + H2O -> D-glucose + D-glucose 6-phosphate [Bacillus licheniformis, Bacillus licheniformis DSM13]
KM: 2.5 mM for alpha,alpha-trehalose 6-phosphate (pH 8.0, 30°C, wild-type enzyme) [Bacillus licheniformis]; 3.2 mM for alpha,alpha-trehalose 6-phosphate (pH 8.0, 30°C, mutant enzyme K284A) [Bacillus licheniformis]; 4.9 mM for alpha,alpha-trehalose 6-phosphate (pH 8.0, 30°C, mutant enzyme H282A) [Bacillus licheniformis]; 5.3 mM for alpha,alpha-trehalose 6-phosphate (pH 8.0, 30°C, mutant enzyme H281A) [Bacillus licheniformis]; 5.8 mM for 4-nitrophenyl alpha-D-glucopyranoside (pH 8.0, 30°C, wild-type enzyme) [Bacillus licheniformis]; 5.9 mM for alpha,alpha-trehalose 6-phosphate (pH 8.0, 30°C, mutant enzyme K292A) [Bacillus licheniformis]; 7.4 mM for 4-nitrophenyl alpha-D-glucopyranoside (pH 8.0, 30°C, mutant enzyme K284A) [Bacillus licheniformis]; 11.4 mM for 4-nitrophenyl alpha-D-glucopyranoside (pH 8.0, 30°C, mutant enzyme H282A) [Bacillus licheniformis]; 12.2 mM for 4-nitrophenyl alpha-D-glucopyranoside (pH 8.0, 30°C, mutant enzyme H281A) [Bacillus licheniformis]; 13.6 mM for 4-nitrophenyl alpha-D-glucopyranoside (pH 8.0, 30°C, mutant enzyme K292A) [Bacillus licheniformis]
kcat: 0.3 s-1 for 4-nitrophenyl alpha-D-glucopyranoside (pH 8.0, 30°C, mutant enzyme K292A) [Bacillus licheniformis]; 0.4 s-1 for alpha,alpha-trehalose 6-phosphate (pH 8.0, 30°C, mutant enzyme K292A) [Bacillus licheniformis]; 12.4 s-1 for 4-nitrophenyl alpha-D-glucopyranoside (pH 8.0, 30°C, mutant enzyme H281A) [Bacillus licheniformis]; 19.1 s-1 for alpha,alpha-trehalose 6-phosphate (pH 8.0, 30°C, mutant enzyme H281A) [Bacillus licheniformis]; 22.6 s-1 for 4-nitrophenyl alpha-D-glucopyranoside (pH 8.0, 30°C, mutant enzyme H282A) [Bacillus licheniformis]; 25.6 s-1 for 4-nitrophenyl alpha-D-glucopyranoside (pH 8.0, 30°C, mutant enzyme K284A) [Bacillus licheniformis]; 30.3 s-1 for 4-nitrophenyl alpha-D-glucopyranoside (pH 8.0, 30°C, wild-type enzyme) [Bacillus licheniformis]; 34.8 s-1 for alpha,alpha-trehalose 6-phosphate (pH 8.0, 30°C, mutant enzyme H282A) [Bacillus licheniformis]; 39.5 s-1 for alpha,alpha-trehalose 6-phosphate (pH 8.0, 30°C, mutant enzyme K284A) [Bacillus licheniformis]; 46.7 s-1 for alpha,alpha-trehalose 6-phosphate (pH 8.0, 30°C, wild-type enzyme) [Bacillus licheniformis]
kcat/KM: 0.02 mM-1 s-1 for 4-nitrophenyl alpha-D-glucopyranoside (pH 8.0, 30°C, mutant enzyme K292A) [Bacillus licheniformis]; 0.1 mM-1 s-1 for alpha,alpha-trehalose 6-phosphate (pH 8.0, 30°C, mutant enzyme K292A) [Bacillus licheniformis]; 1 mM-1 s-1 for 4-nitrophenyl alpha-D-glucopyranoside (pH 8.0, 30°C, mutant enzyme H281A) [Bacillus licheniformis]; 2 mM-1 s-1 for 4-nitrophenyl alpha-D-glucopyranoside (pH 8.0, 30°C, mutant enzyme H282A) [Bacillus licheniformis]; 3.5 mM-1 s-1 for 4-nitrophenyl alpha-D-glucopyranoside (pH 8.0, 30°C, mutant enzyme K284A) [Bacillus licheniformis]; 3.6 mM-1 s-1 for alpha,alpha-trehalose 6-phosphate (pH 8.0, 30°C, mutant enzyme H281A) [Bacillus licheniformis]; 5.3 mM-1 s-1 for 4-nitrophenyl alpha-D-glucopyranoside (pH 8.0, 30°C, wild-type enzyme) [Bacillus licheniformis]; 7.2 mM-1 s-1 for alpha,alpha-trehalose 6-phosphate (pH 8.0, 30°C, mutant enzyme H282A) [Bacillus licheniformis]; 12.2 mM-1 s-1 for alpha,alpha-trehalose 6-phosphate (pH 8.0, 30°C, mutant enzyme K284A) [Bacillus licheniformis]; 18.9 mM-1 s-1 for alpha,alpha-trehalose 6-phosphate (pH 8.0, 30°C, wild-type enzyme) [Bacillus licheniformis]
Variants: D203E (no detectable activity with alpha,alpha-trehalose 6-phosphate or 4-nitrophenyl alpha-D-glucopyranoside) [Bacillus licheniformis]; D329E (no detectable activity with alpha,alpha-trehalose 6-phosphate or 4-nitrophenyl alpha-D-glucopyranoside) [Bacillus licheniformis]; E254D (no detectable activity with alpha,alpha-trehalose 6-phosphate or 4-nitrophenyl alpha-D-glucopyranoside) [Bacillus licheniformis]; H281A (kcat/Km for 4-nitrophenyl alpha-D-glucopyranoside is reduced 5.3fold as compared to wild-type value, kcat/Km for alpha,alpha-trehalose 6-phosphate is reduced 5.25fold as compared to wild-type value) [Bacillus licheniformis]; H282A (kcat/Km for 4-nitrophenyl alpha-D-glucopyranoside is reduced 2.65fold as compared to wild-type value, kcat/Km for alpha,alpha-trehalose 6-phosphate is reduced 2.6fold as compared to wild-type value) [Bacillus licheniformis]; K284A (kcat/Km for 4-nitrophenyl alpha-D-glucopyranoside is reduced 1.5fold as compared to wild-type value, kcat/Km for alpha,alpha-trehalose 6-phosphate is reduced 1.5fold as compared to wild-type value) [Bacillus licheniformis]; K292A (kcat/Km for 4-nitrophenyl alpha-D-glucopyranoside is reduced 265fold as compared to wild-type value, kcat/Km for alpha,alpha-trehalose 6-phosphate is reduced 189fold as compared to wild-type value) [Bacillus licheniformis]
pH optimum: 8 (assay at) [Bacillus licheniformis]
Temperature optimum: 30 °C (assay at) [Bacillus licheniformis]
Crystal structure: crystal structures of Bacillus licheniformis TreA and its R201Q mutant complexed with 4-nitrophenyl-alpha-D-glucopyranoside are presented at 2.0 and 2.05 A resolution, respectively [Bacillus licheniformis]
Cloning: expression in Escherichia coli M15 cells [Bacillus licheniformis]
Names used: TreA [Bacillus licheniformis]; trehalose-6-phosphate hydrolase [Bacillus licheniformis]

Chen, J.H.; Chi, M.C.; Lin, M.G.; Lin, L.L.; Wang, T.F. Beneficial effect of sugar osmolytes on the refolding of guanidine hydrochloride-denatured trehalose-6-phosphate hydrolase from Bacillus licheniformis (2015), BioMed Res. Int., 2015, 806847 .
Organisms: Bacillus licheniformis, Bacillus licheniformis 168
Protein: treA (Q65MI2) [Bacillus licheniformis, Bacillus licheniformis 168]
Renaturation: sorbitol, sucrose, and trehalose at a concentration of 0.75 M improve the refolding yields of guanidine hydrochloride-denatured BlTreA, probably due to the fact that these sugars favor the formation of tertiary architectures. Sorbitol is more effective than any of the other two sugars [Bacillus licheniformis]; sorbitol, sucrose, and trehalose at a concentration of 0.75 M improve the refolding yields of guanidine hydrochloride-denatured enzyme. Far-UV CD measurements demonstrate the ability of sugar osmolytes to shift the secondary structure of guanidine hydrochloride-denatured enzyme towards near-native conformations. ANS fluorescence intensity measurements reveal a reduction of exposed hydrophobic surfaces upon the treatment of denatured enzyme with sugar osmolytes [Bacillus licheniformis]
Names used: BlTreA [Bacillus licheniformis]; trehalose-6-phosphate hydrolase [Bacillus licheniformis]